EC 1.1.1.9: D-xylulose reductase (BRENDA) (part 2 of 4)
Reaction: xylitol + NAD+ = D-xylulose + NADH + H+

Virginio da Silva, D.D.; Felipe, M. Effect of glucose:xylose ratio on xylose reductase and xylitol dehydrogenase activities from Candida guilliermondii in sugarcane bagasse hydrolysate (2006), J. Chem. Technol. Biotechnol., 81, 1294-1300.
Organisms: Meyerozyma guilliermondii
Natural substrates and products: glucose:xylose ratio of 1:2.5 promotes a 2.7fold increase in activity when compared to a glucose:xylose ratio of 1:25
Names used: XDH

Ehrensberger, A.H.; Elling, R.A.; Wilson, D.K. Structure-guided engineering of xylitol dehydrogenase cosubstrate specificity (2006), Structure, 14, 567-575.
Organisms: Gluconobacter oxydans
Protein: xdh (Q8GR61)
Substrates and products: xylitol + NAD+ -> D-xylulose + NADH + H+; xylitol + NADP+ -> D-xylulose + NADPH + H+ (wild-type enzyme shows no activity with NADP+, mutant enzyme D38S/M39R is able to exclusively use NADP+, with no loss of activity)
Cofactors: NAD+ (NAD+ specificity is largely conferred by Asp38, which interacts with the hydroxyls of the adenosine ribose); NADP+ (wild-type enzyme shows no activity with NADP+, mutant enzyme D38S/M39R is able to exclusively use NADP+, with no loss of activity)
KM: 0.0205 mM for NADP+ (pH 7.0, mutant enzyme D38S/M39R); 0.348 mM for NAD+ (pH 7.0, wild-type enzyme); 13.7 mM for xylitol (pH 7.0, cofactor: NAD+, wild-type enzyme); 100 mM for xylitol (pH 7.0, cofactor: NADP+ mutant enzyme D38S/M39R)
kcat: 0.206 s-1 for NADP+ (pH 7.0, mutant enzyme D38S/M39R); 17.9 s-1 for xylitol (pH 7.0, cofactor: NADP+mutant enzyme D38S/M39R); 24.6 s-1 for xylitol (pH 7.0, cofactor: NAD+, wild-type enzyme); 27.2 s-1 for NAD+ (pH 7.0, wild-type enzyme)
Variants: D38S/M39R (the mutant enzyme is able to exclusively use NADP+, with no loss of activity)
Crystal structure: hanging drop vapor diffusion method, crystal structure of the holoenzyme to 1.9 A resolution

Dmytruk, O.V.; Voronovsky, A.Y.; Abbas, C.A.; Dmytruk, K.V.; Ishchuk, O.P.; Sibirny, A.A. Overexpression of bacterial xylose isomerase and yeast host xylulokinase improves xylose alcoholic fermentation in the thermotolerant yeast Hansenula polymorpha (2008), FEMS Yeast Res., 8, 165-173.
Organisms: Ogataea angusta
Variants: to improve characteristics of xylose fermentation, the recombinant strain Delta xyl1 Delta xyl2-ADelta xyl2-B, with deletions of genes encoding first enzymes of xylose utilization (NAD(P)H-dependent xylose reductase and NAD-dependent xylitol dehydrogenases, respectively), is constructed and used as a recipient for co-overexpression of the Escherichia coli xylA gene coding for xylose isomerase and endogenous XYL3 gene coding for xylulokinase. Recombinant strains display improved ethanol production during the fermentation of xylose
Names used: xylitol dehydrogenase

Toivari, M.H.; Ruohonen, L.; Miasnikov, A.N.; Richard, P.; Penttila, M. Metabolic engineering of Saccharomyces cerevisiae for conversion of D-glucose to xylitol and other five-carbon sugars and sugar alcohols (2007), Appl. Environ. Microbiol., 73, 5471-5476.
Organisms: Scheffersomyces stipitis
Variants: expression of the xylitol dehydrogenase-encoding gene XYL2 of Pichia stipitis in the transketolase-deficient Saccharomyces cerevisiae strain results in an 8.5fold enhancement of the total amount of the excreted sugar alcohols ribitol and xylitol. The additional introduction of the 2-deoxy-glucose 6-phosphate phosphatase-encoding gene DOG1 into the transketolase-deficient strain expressing the XYL2 gene resulted in a further 1.6fold increase in ribitol production
Cloning: expressed in transketolase-deficient Saccharomyces cerevisiae strain (W303/tkl1 tkl2/2C)
Names used: XYL2; xylitol dehydrogenase

Karhumaa, K.; Fromanger, R.; Hahn-Haegerdal, B.; Gorwa-Grauslund, M. High activity of xylose reductase and xylitol dehydrogenase improves xylose fermentation by recombinant Saccharomyces cerevisiae (2007), Appl. Microbiol. Biotechnol., 73, 1039-1046.
Organisms: Saccharomyces cerevisiae
Specific activity: 2.16 µmol/min/mg (specific activity of recombinant Saccharomyces cerevisiae strain TMB3057)
Variants: recombinant Saccharomyces cerevisiae strain TMB3057 with high activity of both xylose reductase and xylitol dehydrogenase show increased ethanol formation from xylose at the expense of xylitol formation
Temperature optimum: 30 °C (assay at)
Names used: XDH; xylitol dehydrogenase

Granstroem, T.B.; Izumori, K.; Leisola, M. A rare sugar xylitol. Part I: The biochemistry and biosynthesis of xylitol (2007), Appl. Microbiol. Biotechnol., 74, 277-281.
Organisms: Candida sp. HA 167
Reaction and mechanism: xylitol + NAD+ = D-xylulose + NADH + H+ (it is concluded that the enzyme reaction follows the mechanism where coenzyme binds first and leaves last. Therefore, dissociation of D-xylulose-NADH complex is suggested to be the rate-limiting step)
Substrates and products: xylitol + NAD+ -> D-xylulose + NADH + H+
Cofactors: NADH
Inhibitors (-): D-xylulose
Ki: 10 mM for D-xylulose
KM: 0.039 mM for xylitol
Cloning: expressed in Escherichia coli
Names used: XDH; xylitol dehydrogenase

Klimacek, M.; Hellmer, H.; Nidetzky, B. Catalytic mechanism of Zn2+-dependent polyol dehydrogenases: kinetic comparison of sheep liver sorbitol dehydrogenase with wild-type and Glu154-Cys forms of yeast xylitol dehydrogenase (2007), Biochem. J., 404, 421-429.
Organisms: Candida sp. HA 167, Ovis aries
Substrates and products: D-sorbitol + NAD+ <=> D-fructose + NADH + H+ [Ovis aries]; sorbitol + NAD+ -> D-fructose + NADH + H+ [Candida sp. HA 167]; xylitol + NAD+ -> D-xylulose + NADH + H+ [Ovis aries, Candida sp. HA 167]
Inhibitors (-): Zn2+ (exogenous Zn2+ (added as ZnSO4) in the concentration range 1-100 microM is a strong irreversible inhibitor of wild-type and mutant E154C) [Candida sp. HA 167]; ZnSO4 [Candida sp. HA 167]
IC50: 0.005 mM for ZnSO4 (value identical for wildtype and for mutant E154C) [Candida sp. HA 167]
KM: 3 mM for D-sorbitol (kcat/Km (sorbitol): 9500/Msec) [Ovis aries]; 21 mM for sorbitol (kcat/Km (sorbitol): 7800/Msec) [Candida sp. HA 167]; 290 mM for NAD+ (mutant E154C, kcat/Km (NAD+): 4100/Msec) [Candida sp. HA 167]; 430 mM for NAD+ (kcat/Km (NAD+): 370000/Msec) [Candida sp. HA 167]; 500 mM for NAD+ (kcat/Km (NAD+): 57000/Msec) [Ovis aries]; 785 mM for sorbitol (mutant E154C, kcat/Km (sorbitol): 1.5/Msec) [Candida sp. HA 167]
kcat: 1.19 s-1 for sorbitol (mutant E154C) [Candida sp. HA 167]; 2-8 s-1 for D-sorbitol [Ovis aries]; 161 s-1 for sorbitol [Candida sp. HA 167]
Source tissue: liver [Ovis aries]
Variants: E154C (mutant bearing a disrupted Zn2+ binding site: purified preparations show a variable Zn2+ (0.10-0.40 atom/subunit), mutant exhibits a constant catalytic Zn2+ centre activity and does not require exogenous Zn2+ for activity or stability. E154C retains 0.019% and 0.74% of wild-type catalytic efficiency (kcat/Km (sorbitol): 7800/Msec and kcat:161/sec) for NAD+-dependent oxidation of sorbitol at 25°C respectively. The pH profile of kcat/Ksorbitol for E154C decreases below an apparent pK of 9.1, reflecting a shift in pK by about +1.7-1.9 pH units compared with the corresponding pH profiles for wild-type. IC50 (ZnSO4): 0.005 mM) [Candida sp. HA 167]
Subunits: homotetramer (gel filtration) [Candida sp. HA 167]
Molecular weight: 160000 Da (gel filtration, protein is a homotetramer) [Candida sp. HA 167]
pH optimum: 9 (assay at) [Ovis aries, Candida sp. HA 167]
Temperature optimum: 25 °C (assay at) [Ovis aries, Candida sp. HA 167]
Cloning: expressed in Escherichia coli JM 109 [Candida sp. HA 167]
Purification: using affinity chromatography and preparative gel filtration [Candida sp. HA 167]
Names used: GmXDH [Candida sp. HA 167]; slSDH [Ovis aries]; xylitol dehydrogenase [Ovis aries, Candida sp. HA 167]

Poonperm, W.; Takata, G.; Morimoto, K.; Granstroem, T.B.; Izumori, K. Production of L-xylulose from xylitol by a newly isolated strain of Bacillus pallidus Y25 and characterization of its relevant enzyme xylitol dehydrogenase (2007), Enzyme Microb. Technol., 40, 1206-1212.
Organisms: Aeribacillus pallidus, Aeribacillus pallidus Y25
Substrates and products: D-iditol + NAD+ -> ? (11.2% of the activity with xylitol) [Aeribacillus pallidus, Aeribacillus pallidus Y25]; D-threitol + NAD+ -> ? (109% of the activity with xylitol) [Aeribacillus pallidus, Aeribacillus pallidus Y25]; the enzyme is specific for polyols that have a hydroxyl group at the C-2 and C-3 positions in the L- and D-sides, respectively, in the Fischer projection [Aeribacillus pallidus, Aeribacillus pallidus Y25]; xylitol + NAD+ -> L-xylulose + NADH + H+ [Aeribacillus pallidus, Aeribacillus pallidus Y25]
Inhibitors (-): Cu2+ [Aeribacillus pallidus]; Zn2+ [Aeribacillus pallidus]
Specific activity: 23.5 µmol/min/mg [Aeribacillus pallidus]
Localisation: no activity in membrane fraction [Aeribacillus pallidus]
Subunits: x * 28000, SDS-PAGE [Aeribacillus pallidus]
Molecular weight: 28000 Da (x * 28000, SDS-PAGE) [Aeribacillus pallidus]
pH optimum: 10 [Aeribacillus pallidus]
Temperature optimum: 40 °C [Aeribacillus pallidus]
Temperature range: 20-50 °C (20°C: about 50% of maximal activity, 50°C: about 50% of maximal activity) [Aeribacillus pallidus]
pH stability: 8-10 (4°C, 60 min, stable) [Aeribacillus pallidus]
Thermal stability: 40 °C (10 min, 2.5 mM NAD+, stable) [Aeribacillus pallidus]; 20 °C (at room temperature, the enzyme is inactivated within 2 days) [Aeribacillus pallidus]; 50 °C (10 min, 2.5 mM NAD+, about 50% loss of activity) [Aeribacillus pallidus]; 60 °C (10 min, 2.5 mM NAD+, about 80% loss of activity) [Aeribacillus pallidus]
Names used: NAD-dependent xylitol dehydrogenase [Aeribacillus pallidus]; XDH-Y25 [Aeribacillus pallidus]

Annaluru, N.; Watanabe, S.; Pack, S.P.; Saleh, A.A.; Kodaki, T.; Makino, K. Thermostabilization of Pichia stipitis xylitol dehydrogenase by mutation of structural zinc-binding loop (2007), J. Biotechnol., 129, 717-722.
Organisms: Scheffersomyces stipitis
Substrates and products: xylitol + NAD+ -> D-xylulose + NADH + H+
Metals and ions: Mg2+
Specific activity: specific activity (U/min): 1110 (wild-type), 1440 (mutant S96C/S99C/Y102C), 1220 (mutant S96C/S99C/Y102C/P95S), 1510 (mutant S96C/S99C/Y102C/F98R), 1550 (mutant S96C/S99C/Y102C/E101F), 1360 (mutant S96C/S99C/Y102C/H112D), 1620 (mutant S96C/S99C/Y102C/F98R/E101F)
Variants: S96C/S99C/Y102C (specific activity (U/min): 1440, half denaturation temperature T1/2 (°C): 46.1, thermal transition temperature Tcd (°C): 47.5); S96C/S99C/Y102C/E101F (specific activity (U/min): 1550, half denaturation temperature T1/2 (°C): 50.9, thermal transition temperature Tcd (°C): 50.5); S96C/S99C/Y102C/F98R (specific activity (U/min): 1510, half denaturation temperature T1/2 (°C): 53.1, thermal transition temperature Tcd (°C): 51.7); S96C/S99C/Y102C/F98R/E101F (specific activity (U/min): 1620, half denaturation temperature T1/2 (°C): 56.0, thermal transition temperature Tcd (°C): 53.8); S96C/S99C/Y102C/H112D (specific activity (U/min): 1360, half denaturation temperature T1/2 (°C): 44.0, thermal transition temperature Tcd (°C): 47.0); S96C/S99C/Y102C/P95S (specific activity (U/min): 1220, half denaturation temperature T1/2 (°C): 37.4, thermal transition temperature Tcd (°C): 43.5)
pH optimum: 9 (assay at)
Temperature optimum: 35 °C (assay at)
Thermal stability: wild-type: half denaturation temperature T1/2 (°C): 35.2, thermal transition temperature Tcd (°C): 43.0
Cloning: expressed as a His-tagged fusion protein in Escherichia coli
Purification: using Ni-NTA chromatography
Application: molecular biology (a high thermostability of PsXDH is obtained by subsequent site-directed mutagenesis of the structural zinc-binding loop. The best mutant in this study (C4/F98R/E101F) shows a 10.8 °C higher thermal transition temperature and 20.8 °C higher half denaturation temperature (T1/2) compared with wild-type)
Names used: PsXDH; xylitol dehydrogenase

Hou, J.; Shen, Y.; Li, X.P.; Bao, X.M. Effect of the reversal of coenzyme specificity by expression of mutated Pichia stipitis xylitol dehydrogenase in recombinant Saccharomyces cerevisiae (2007), Lett. Appl. Microbiol., 45, 184-189.
Organisms: Scheffersomyces stipitis
Substrates and products: xylitol + NAD+ -> D-xylulose + NADH + H+; xylitol + NADP+ -> D-xylulose + NADPH + H+
KM: 21.7 mM for xylitol (wild-type XDH: kcat/Km (NAD+): 2760 l/min/mmol, kcat/Km (NADP+): 2790 l/min/mmol); 31.1 mM for xylitol (mutant D207A/I208R/F209S: kcat/Km (NAD+): 181 l/min/mmol, kcat/Km (NADP+): 0.65 l/min/mmol); 111 mM for xylitol (mutant S96C/S99C/Y102C/D207A/I208R/F209S: kcat/Km (NADP+): 10700 l/min/mmol)
Specific activity: wild-type: NADP+-dependent activity: 0.005 U/mg, NAD+-dependent activity: 1.654 U/mg, mutant D207A/I208R/F209S: NADP+-dependent activity: 0.782 U/mg, NAD+-dependent activity: 0.271 U/mg, mutant S96C/S99C/Y102C/D207A/I208R/F209S: NADP+-dependent activity: 0.698 U/mg, NAD+-dependent activity: 0.136 U/mg
Variants: D207A/I208R/F209S (mutant bearing a reversal of coenzyme specificity from NAD+ to NADP+ is introduced into Saccharomyces cerevisiae. kcat/Km (NAD+): 181 l/min/mmol, kcat/Km (NADP+): 2790 l/min/mmol, Km (xylitol in the presence of NAD+): 31.1 mM, NADP+-dependent activity: 0.782 U/mg, NAD+-dependent activity: 0.271 U/mg. In xylose fermentation a large decrease in xylitol and glycerol yield is shown, while the xylose consumption and ethanol yield are decreased); S96C/S99C/Y102C/D207A/I208R/F209S (mutant bearing a reversal of coenzyme specificity from NAD+ to NADP+ and additional zinc-binding site for thermostability, is introduced into Saccharomyces cerevisiae. kcat/Km (NADP+): 10700 l/min/mmol, Km (xylitol in the presence of NAD+): 111 mM , NADP+-dependent activity: 0.689 U/mg, NAD+-dependent activity: 0.136 U/mg. The xylose consumption and ethanol yield are decreased, and the xylitol yield is increased, because of low XDH activity)
Cloning: genes XYL2 (D207A/I208R/F209S) and XYL2 (S96C/S99C/Y102C/D207A/I208R/F209S) are introduced into Saccharomyces cerevisiae, which already contain the Pichia stipitis XYL1 gene (encoding xylose reductase) and the endogenously overexpressed XKS1 gene (encoding xylulokinase)
Names used: XDH; XL2; xylitol dehydrogenase

Krahulec, S.; Klimacek, M.; Nidetzky, B. Engineering of a matched pair of xylose reductase and xylitol dehydrogenase for xylose fermentation by Saccharomyces cerevisiae (2009), Biotechnol. J., 4, 684-694.
Organisms: Candida sp. HA 167
Natural substrates and products: xylitol + NAD+ -> D-xylulose + NADH + H+
Cofactors: NAD+ (dependent on, the wild-type enzyme prefers NAD+, while a modified mutant enzyme is also able to utilize NADP+ in the D-xylitol oxidation reaction); NADP+ (the wild-type enzyme prefers NAD+, while a modified mutant enzyme is also able to utilize NADP+ in the D-xylitol oxidation reaction)
KM: steady-state kinetic analysis of wild-type and mutant enzymes, overview
Variants: D202A/L203R/V204S/E205P/S206R (site-directed mutagenesis, introduction of multiple site-directed mutations in the coenzyme-binding pocket of Galactocandida mastotermitis XDH to enable activity with NADP+, which is lacking in the wild-type enzyme, genetic metabolic engineering for improvement of xylose metabolism and fermentation in wild-type Saccharomyces cerevisiae strains, which are not able to naturally metabolize D-xylulose, overview)
pH optimum: 7 (assay at)
Cloning: expression of the engineered D202A/L203R/V204S/E205P/S206R mutant enzyme fron Galactocandida mastotermitis with altered cofactor specificity, co-expression with a mutant NADPH-specific xylulose reductase from Candida tenuis in Saccharomyces cerevisiae, the transformed strain shows up to 50% decreased glycerol yield without increase in ethanol during xylose fermentation, overview
Names used: XDH; xylitol dehydrogenase

Branco, R.; dos Santos, J.; Sarrouh, B.; Rivaldi, J.; Pessoa Jr., A.; da Silva, S. Profiles of xylose reductase, xylitol dehydrogenase and xylitol production under different oxygen transfer volumetric coefficient values (2009), J. Chem. Technol. Biotechnol., 84, 326-330.
Organisms: Meyerozyma guilliermondii, Meyerozyma guilliermondii FTI 20037, Meyerozyma guilliermondii FTI
Protein: FTI 20037 [Meyerozyma guilliermondii, Meyerozyma guilliermondii FTI 20037]
Natural substrates and products: xylitol + NAD+ -> D-xylulose + NADH + H+ (a xylose reductase, using either NADH or NADPH, reduces D-xylose to xylitol, subsequently xylitol is oxidized to D-xylulose by the NAD+-linked xylitol dehydrogenase) [Meyerozyma guilliermondii, Meyerozyma guilliermondii FTI, Meyerozyma guilliermondii FTI 20037]
Cofactors: NAD+ [Meyerozyma guilliermondii]
pH optimum: 8.6 (assay at) [Meyerozyma guilliermondii]
Temperature optimum: 30 °C (assay at) [Meyerozyma guilliermondii]
Application: synthesis (the enzyme is useful for xylitol bioproduction, profiles, overview) [Meyerozyma guilliermondii]
Names used: xylitol dehydrogenase [Meyerozyma guilliermondii]

Gurpilhares, D.B.; Hasmann, F.A.; Pessoa, A.; Roberto, I.C. The behavior of key enzymes of xylose metabolism on the xylitol production by Candida guilliermondii grown in hemicellulosic hydrolysate (2009), J. Ind. Microbiol. Biotechnol., 36, 87-93.
Organisms: Meyerozyma guilliermondii
Protein: FTI 20037, ATCC 201935
Natural substrates and products: xylitol + NAD+ -> D-xylulose + NADH + H+ (a xylose reductase, using either NADH or NADPH, reduces D-xylose to xylitol, subsequently xylitol is oxidized to D-xylulose by the NAD+-linked xylitol dehydrogenase)
Substrates and products: xylitol + NAD+ -> D-xylulose + NADH + H+
Cofactors: NAD+
Function: metabolism (key enzymes for xylitol production in yeasts are xylose reductase and xylitol dehydrogenase, overview)
Source tissue: the organism grows on rice straw hemicellulosic hydrolysate, as the only source of nutrient, optimization of culture conditions for production of xylitol from D-xylose, xylitol dehydrogenase remains constant, whereas the level of xylose reductase decreases when the initial xylose concentration is increased from 30 to 70 g/l, development of enzyme activities, overview
pH optimum: 8.2 (assay at)
Temperature optimum: 30 °C (assay at)
Names used: xylitol dehydrogenase

Petschacher, B.; Nidetzky, B. Altering the coenzyme preference of xylose reductase to favor utilization of NADH enhances ethanol yield from xylose in a metabolically engineered strain of Saccharomyces cerevisiae (2008), Microb. Cell Fact., 7, 9.
Organisms: Candida sp. HA 167
Natural substrates and products: xylitol + NAD+ -> D-xylulose + NADH + H+
Cofactors: NAD+
Cloning: overexpression of the enzyme in Saccharomyces cerevisiae strain CEN.PK 113-7D under control of the constitutive TDH3 promoter, co-expression with xylose reductase from Candida tenuis
Names used: XDH; xylitol dehydrogenase

Tiwari, M.K.; Moon, H.J.; Jeya, M.; Lee, J.K. Cloning and characterization of a thermostable xylitol dehydrogenase from Rhizobium etli CFN42 (2010), Appl. Microbiol. Biotechnol., 87, 571-581.
Organisms: Rhizobium etli
Protein: RHE_PE00268 (Q2K0Q7) (strain CFN42)
Substrates and products: D-mannitol + NAD+ -> ? + NADH + H+ (8% of the activity with xylitol); D-sorbitol + NAD+ -> D-fructose + NADH + H+ (90% of the activity with xylitol); erythritol + NAD+ -> ? + NADH + H+ (0.77% of the activity with xylitol); galactitol + NAD+ -> ? + NADH + H+ (0.98% of the activity with xylitol); L-arabinitol + NAD+ -> ? + NADH + H+ (21% of the activity with xylitol); L-threitol + NAD+ -> ? + NADH + H+ (0.05% of the activity with xylitol); L-threitol + NAD+ -> ? + NADH + H+ (75% of the activity with xylitol); ribitol + NAD+ -> ? + NADH + H+ (40% of the activity with xylitol); xylitol + NAD+ -> D-xylulose + NADH + H+
Cofactors: activity with NADP+ is 4% of the activity with NAD+; NAD+ (the deduced XDH gene product possesses an NAD-binding glycine-rich Rossmann fold domain [GXGXXG] present in MDR superfamily)
Metals and ions: Ca2+ (1 mM, 18% of the activity with Mg2+); Co2+ (1 mM, 38% of the activity with Mg2+); Cu2+ (1 mM, 51% of the activity with Mg2+); Mg2+ (or Mn2+, required); Mn2+ (or Mg2+, required. At 1 mM, 108% of the activity with Mg2+); activity is not significantly stimulated by Ba2+, Ca2+, Fe2+, Hg2+, or K+; Zn2+ (1 mM, 62% of the activity with Mg2+. The deduced XDH gene product possesses the Zn2+-containing ADH signature sequence [GHE]xx[G]xxxxx[G]xx[V] and the catalytic Zn2+-binding site Cys41, His66, Glu67, and Glu152)
Inhibitors (-): EDTA (1-10 mM, strong inhibition)
KM: 0.25 mM for NAD+ (pH 9.5, 25°C); 12.1 mM for xylitol (pH 9.5, 25°C)
Subunits: tetramer (4 * 35858, calculated, 4 * 34000, SDS-PAGE)
Molecular weight: 34000 Da (4 * 35858, calculated, 4 * 34000, SDS-PAGE); 35858 Da (4 * 35858, calculated, 4 * 34000, SDS-PAGE); 135000 Da (gel filtration)
pH optimum: 9.5
Temperature optimum: 70 °C
Thermal stability: 40 °C (half-life 120 min); 53.1 °C (half denaturation temperature)
Crystal structure: multi-template homology modeling. The structural model of XDH obtained consists of a classical alpha/beta Rossmann fold pattern commonly found in the MDR family, which is organized into two beta-barrel domains, the coenzyme-binding residues 163-300 and catalytic residues 1-162, 301-364
Cloning: expression in Escherichia coli
Purification: recombinant enzmye

Mahmud, A.; Hattori, K.; Hongwen, C.; Kitamoto, N.; Suzuki, T.; Nakamura, K.; Takamizawa, K. NAD+-dependent xylitol dehydrogenase (xdhA) and L-arabitol-4-dehydrogenase (ladA) deletion mutants of Aspergillus oryzae for improved xylitol production (2013), Biotechnol. Lett., 35, 769-777.
Organisms: Aspergillus oryzae, Aspergillus oryzae KBN616
Protein: xdhA (Q86ZV0) (gene xdhA; xdhA (Q86ZV0): and uracil auxotroph derivative strain P4) [Aspergillus oryzae, Aspergillus oryzae KBN616]
Natural substrates and products: xylitol + NAD+ <=> D-xylulose + NADH + H+ [Aspergillus oryzae, Aspergillus oryzae KBN616]; xylitol + NAD+ -> D-xylulose + NADH + H+ [Aspergillus oryzae, Aspergillus oryzae KBN616]
Cofactors: NAD+ [Aspergillus oryzae]; NADH [Aspergillus oryzae]
Function: malfunction (deletin of gene xdhA and gene ladA and or both lead mutants with decreased dehydrogenase activities and increased xylitol production, overview) [Aspergillus oryzae]; xylitol production of wild-type and mutant strains, overview [Aspergillus oryzae]
Variants: generation of xdhA and ladA deletion mutants and double-deletion mutant, that show decreased dehydrogenase activities and increased xylitol production from D-xylose compared to the KBN616 wild-type strain, overview [Aspergillus oryzae]; construction of deletion mutants of xdhA and ladA-xdhA, to generate mutants with decreased dehydrogenase activities and increased xylitol production. Genomic DNA from Aspergillus oryzae strain KBN616 is used as the template for amplification of the three xdhA and ladA inserts. Activities of xylitol dehydrogenase and xylose reductase in the mutant strains, phenotype, overview [Aspergillus oryzae]
pH optimum: 7 (assay at) [Aspergillus oryzae]; 7.5 (assay at) [Aspergillus oryzae]
Temperature optimum: 25 °C (assay at) [Aspergillus oryzae]; 30 °C (assay at) [Aspergillus oryzae]
Cloning: gene xdhA [Aspergillus oryzae]
Names used: D-xylulose reductase A [Aspergillus oryzae]; XDH [Aspergillus oryzae]; xdhA [Aspergillus oryzae]; xylitol dehydrogenase [Aspergillus oryzae]

Kim, S.R.; Kwee, N.R.; Kim, H.; Jin, Y.S. Feasibility of xylose fermentation by engineered Saccharomyces cerevisiae overexpressing endogenous aldose reductase (GRE3), xylitol dehydrogenase (XYL2) and xylulokinase (XYL3) from Scheffersomyces stipitis (2013), FEMS Yeast Res., 13, 312-321.
Organisms: Scheffersomyces stipitis
Protein: XYL2 (P22144) (XYL2 (P22144): i.e Pichia stipitis)
Natural substrates and products: xylitol + NAD+ -> D-xylulose + NADH + H+
Cofactors: NAD+; NAD+ (specific for)
Variants: engineered Saccharomyces cerevisiae strain DGX23 overexpressing aldose reductase GRE3, xylitol dehydrogenase XYL2, and xylulokinase XYL3 can ferment xylose as well as a mixture of glucose and xylose with higher ethanol yields and productivities than those of an isogenic strain overexpressing xylose reductase XYL1, xylitol dehydrogenase XYL2, and xylulokinase XYL3 under oxygen-limited conditions. Optimized expression levels of GRE3, XYL2, and XYL3 can overcome redox imbalance during xylose fermentation by engineered Saccharomyces cerevisiae under oxygen-limited conditions, anaerobic xylose fermentation
Cloning: expressed in Saccharomyces cerevisiae strain DX23; recombinant overexpression in Saccharomyces cerevisiae strain D452-2, coexpression with Saccharomyces cerevisiae enzymes/genes xylulokinase XKS1, and xylose reductase XYL1 or XYL3, aldose reductase GRE3. Xylose fermentation efficiency of a strain overexpressing GRE3 is dramatically increased by high expression levels of XYL2
Names used: XYL2; xylitol dehydrogenase

Zhang, J.; Li, S.; Xu, H.; Zhou, P.; Zhang, L.; Ouyang, P. Purification of xylitol dehydrogenase and improved production of xylitol by increasing XDH activity and NADH supply in Gluconobacter oxydans (2013), J. Agric. Food Chem., 61, 2861-2867.
Organisms: Gluconobacter oxydans, Gluconobacter oxydans NH-10
Protein: isolated from soil, China [Gluconobacter oxydans, Gluconobacter oxydans NH-10]
Natural substrates and products: xylitol + NAD+ <=> D-xylulose + NADH + H+ [Gluconobacter oxydans, Gluconobacter oxydans NH-10]
Substrates and products: D-arabitol + NAD+ <=> ? + NADH + H+ [Gluconobacter oxydans, Gluconobacter oxydans NH-10]; D-mannitol + NAD+ <=> D-fructose + NADH + H+ [Gluconobacter oxydans, Gluconobacter oxydans NH-10]; D-sorbitol + NAD+ <=> L-sorbose + NADH + H+ [Gluconobacter oxydans, Gluconobacter oxydans NH-10]; D-xylulose + NAD+ <=> xylitol + NADH + H+ [Gluconobacter oxydans]; meso-erythritol + NAD+ <=> ? + NADH + H+ [Gluconobacter oxydans, Gluconobacter oxydans NH-10]
Cofactors: XDH depends exclusively on NAD+/NADH as cofactors with a relatively low activity [Gluconobacter oxydans]; NAD+ [Gluconobacter oxydans]; NADH [Gluconobacter oxydans]
Specific activity: 0.76 µmol/min/mg (purified native enzyme, pH 11.0, 30°C, substrate meso-erythritol) [Gluconobacter oxydans]; 6.74 µmol/min/mg (purified native enzyme, pH 11.0, 30°C, substrate D-arabitol) [Gluconobacter oxydans]; 12.89 µmol/min/mg (purified native enzyme, pH 11.0, 30°C, substrate D-mannitol) [Gluconobacter oxydans]; 102.5 µmol/min/mg (purified native enzyme, pH 11.0, 30°C, substrate xylitol) [Gluconobacter oxydans]; 156.1 µmol/min/mg (purified native enzyme, pH 11.0, 30°C, substrate D-sorbitol) [Gluconobacter oxydans]; 180.4 µmol/min/mg (purified native enzyme, pH 5.0, 30°C, substrate D-fructose) [Gluconobacter oxydans]; 564 µmol/min/mg (purified native enzyme, pH 5.0, 30°C, substrate D-xylulose) [Gluconobacter oxydans]
Function: metabolism (bioproduction pathway of xylitol, overview) [Gluconobacter oxydans]; XDH depends exclusively on NAD+/NADH as cofactors with a relatively low activity limiting the the overall conversion process, improvement by recombinant expression of enzyme and glucose dehydrogenase cofactor regeneration enzyme [Gluconobacter oxydans]
pH optimum: 5.5 (reduction reaction) [Gluconobacter oxydans]; 10.5-11 (oxidation reaction) [Gluconobacter oxydans]
pH range: 4-8 (reduction reaction, activity range) [Gluconobacter oxydans]; 9-12 (oxidation reaction, activity range) [Gluconobacter oxydans]
Temperature optimum: 30 °C (reduction reaction) [Gluconobacter oxydans]; 35 °C (oxidation reaction) [Gluconobacter oxydans]
Temperature range: 20-55 °C (activity range, profile overview) [Gluconobacter oxydans]
Cloning: gene xdhA, coexpression of gene xdhA and cofactor regeneration enzyme, i.e. glucose dehydrogenase gene gdh from Bacillus subtilis, in Escherichia coli strain BL21(DE3), subcloning in Escherichia coli strain JM109 [Gluconobacter oxydans]
Purification: native enzyme 469fold from sstrain NH-10 by ammonium sulfate fractionation, two different steps of anion exchange chromatography, and gel filtration [Gluconobacter oxydans]
Application: synthesis (Gluconobacter oxydans strain NH-10 is useful for production of xylitol from D-arabitol via D-xylulose) [Gluconobacter oxydans]

Krahulec, S.; Klimacek, M.; Nidetzky, B. Analysis and prediction of the physiological effects of altered coenzyme specificity in xylose reductase and xylitol dehydrogenase during xylose fermentation by Saccharomyces cerevisiae (2012), J. Biotechnol., 158, 192-202.
Organisms: Saccharomyces cerevisiae
Natural substrates and products: xylitol + NAD+ <=> D-xylulose + NADH + H+
Cofactors: NAD+; NADH
KM: kinetics of mutant enzymes in engineered strains, detailed overview
Variants: coenzyme specificities of the NADPH-preferring xylose reductase, EC 1.1.1.307, and the NAD+-dependent xylitol dehydrogenase are targeted in previous studies by protein design or evolution with the aim of improving the recycling of NADH or NADPH in their two-step pathway, converting xylose to xylulose. Yeast strains expressing variant pairs of both enzymes that according to in vitro kinetic data are suggested to be much better matched in coenzyme usage than the corresponding pair of wild-type enzymes, exhibit widely varying capabilities for xylose fermentation, bi-substrate kinetic analysis, and statistical analysis, overview. Engineered strains of Saccharomyces cerevisiae have engineered forms of xylose reductase or xylose dehydrogenase and imporved performance in xylose fermentation
Names used: XDH

Yamasaki-Yashiki, S.; Komeda, H.; Hoshino, K.; Asano, Y. Molecular analysis of NAD+-dependent xylitol dehydrogenase from the zygomycetous fungus Rhizomucor pusillus and reversal of the coenzyme preference (2014), Biosci. Biotechnol. Biochem., 78, 1943-1953.
Organisms: Rhizomucor pusillus, Rhizomucor pusillus NBRC 4578
Protein: XYL2 (S6BFC0) [Rhizomucor pusillus, Rhizomucor pusillus NBRC 4578]
Natural substrates and products: D-xylulose + NADH + H+ <=> xylitol + NAD+ [Rhizomucor pusillus, Rhizomucor pusillus NBRC 4578]; xylitol + NAD+ <=> D-xylulose + NADH + H+ (100% activity) [Rhizomucor pusillus, Rhizomucor pusillus NBRC 4578]
Substrates and products: D-fructose + NADH + H+ <=> D-sorbitol + NAD+ [Rhizomucor pusillus]; D-mannitol + NAD+ -> ? (2.6% activity compared to xylitol) [Rhizomucor pusillus, Rhizomucor pusillus NBRC 4578]; D-sorbitol + NAD+ <=> D-fructose + NADH + H+ (71.8% activity compared to xylitol) [Rhizomucor pusillus, Rhizomucor pusillus NBRC 4578]; the enzyme shows less than 1% activity with erythritol, galactitol, D-arabitol, L-arabitol, and glycerol, and 3.1% activity with NADP+ compared to NAD+ [Rhizomucor pusillus, Rhizomucor pusillus NBRC 4578]; ribitol + NAD+ -> ? (60.1% activity compared to xylitol) [Rhizomucor pusillus]; xylitol + NADP+ <=> D-xylulose + NADPH + H+ (mutant enzyme D205A/I260R shows activity with NADP+) [Rhizomucor pusillus]
Cofactors: NAD+ (dependent on) [Rhizomucor pusillus]
Inhibitors (-): Ag+ (9.2% residual activity at 1 mM) [Rhizomucor pusillus]; Ca2+ (complete inhibition at 1 mM) [Rhizomucor pusillus]; Cd2+ (complete inhibition at 1 mM) [Rhizomucor pusillus]; Co2+ (6.8% residual activity at 1 mM) [Rhizomucor pusillus]; Cu2+ (complete inhibition at 1 mM) [Rhizomucor pusillus]; Fe3+ (18% residual activity at 1 mM) [Rhizomucor pusillus]; Mg2+ (complete inhibition at 1 mM) [Rhizomucor pusillus]; MgSO4 (complete inhibition at 1 mM) [Rhizomucor pusillus]; Mn2+ (8.4% residual activity at 1 mM) [Rhizomucor pusillus]; Na+ (complete inhibition at 1 mM) [Rhizomucor pusillus]; Ni2+ (11.3% residual activity at 1 mM) [Rhizomucor pusillus]; Pb2+ (complete inhibition at 1 mM) [Rhizomucor pusillus]; Zn2+ (44% residual activity at 1 mM) [Rhizomucor pusillus]; ZnSO4 (51.2% residual activity at 1 mM) [Rhizomucor pusillus]
KM: 0.027 mM for NAD+ (native enzyme, at pH 7.0 and 30°C) [Rhizomucor pusillus]; 0.186 mM for NAD+ (recombinant enzyme, at pH 7.0 and 30°C) [Rhizomucor pusillus]; 0.712 mM for NADP+ (mutant enzyme D205A/I206R, at pH 7.0 and 30°C) [Rhizomucor pusillus]; 2.54 mM for NADP+ (mutant enzyme D205A, at pH 7.0 and 30°C) [Rhizomucor pusillus]; 7.83 mM for xylitol (native enzyme, at pH 7.0 and 30°C) [Rhizomucor pusillus]; 8.25 mM for D-xylulose (at pH 7.0 and 30°C) [Rhizomucor pusillus]; 10.1 mM for xylitol (recombinant enzyme, at pH 7.0 and 30°C) [Rhizomucor pusillus]; 10.2 mM for NADP+ (recombinant enzyme, at pH 7.0 and 30°C) [Rhizomucor pusillus]; 13.5 mM for NAD+ (mutant enzyme D205A, at pH 7.0 and 30°C) [Rhizomucor pusillus]; 19.8 mM for D-fructose (at pH 7.0 and 30°C) [Rhizomucor pusillus]; 31.5 mM for D-sorbitol (at pH 7.0 and 30°C) [Rhizomucor pusillus]; 34.3 mM for NAD+ (mutant enzyme D205A/I206R, at pH 7.0 and 30°C) [Rhizomucor pusillus]; 66.7 mM for xylitol (mutant enzyme D205A, with NAD+ as cosubstrate, at pH 7.0 and 30°C) [Rhizomucor pusillus]; 130 mM for xylitol (mutant enzyme D205A/I206R, with NADP+ as cosubstrate, at pH 7.0 and 30°C) [Rhizomucor pusillus]; 149 mM for ribitol (at pH 7.0 and 30°C) [Rhizomucor pusillus]
kcat: 0.185 s-1 for NADP+ (recombinant enzyme, at pH 7.0 and 30°C) [Rhizomucor pusillus]; 0.33 s-1 for NADP+ (mutant enzyme D205A, at pH 7.0 and 30°C) [Rhizomucor pusillus]; 0.4 s-1 for NADP+ (mutant enzyme D205A/I206R, at pH 7.0 and 30°C) [Rhizomucor pusillus]; 1.16 s-1 for NAD+ (mutant enzyme D205A/I206R, at pH 7.0 and 30°C) [Rhizomucor pusillus]; 5.18 s-1 for NAD+ (mutant enzyme D205A, at pH 7.0 and 30°C) [Rhizomucor pusillus]; 6.35 s-1 for NAD+ (recombinant enzyme, at pH 7.0 and 30°C) [Rhizomucor pusillus]
kcat/KM: 0.018 mM-1 s-1 for NADP+ (recombinant enzyme, at pH 7.0 and 30°C) [Rhizomucor pusillus]; 0.03 mM-1 s-1 for NAD+ (mutant enzyme D205A/I206R, at pH 7.0 and 30°C) [Rhizomucor pusillus]; 0.13 mM-1 s-1 for NADP+ (mutant enzyme D205A, at pH 7.0 and 30°C) [Rhizomucor pusillus]; 0.38 mM-1 s-1 for NAD+ (mutant enzyme D205A, at pH 7.0 and 30°C) [Rhizomucor pusillus]; 0.56 mM-1 s-1 for NADP+ (mutant enzyme D205A/I206R, at pH 7.0 and 30°C) [Rhizomucor pusillus]; 32.36 mM-1 s-1 for NAD+ (recombinant enzyme, at pH 7.0 and 30°C) [Rhizomucor pusillus]
Expression: up-regulated (the enzyme expression levels are increased with accumulation of xylitol) [Rhizomucor pusillus]
Variants: D205A/I206R (the mutant shows cofactor preference for NADP+) [Rhizomucor pusillus]
Subunits: homodimer (2 * 41000, SDS-PAGE) [Rhizomucor pusillus]; homodimer (2 * 39185, calculated from amino acid sequence) [Rhizomucor pusillus]
Molecular weight: 41000 Da (2 * 41000, SDS-PAGE) [Rhizomucor pusillus]; 87000 Da (gel filtration) [Rhizomucor pusillus]
pH optimum: 9 [Rhizomucor pusillus]
pH range: 4-11 (the enzyme loses its activity at pH higher than 11.0 and lower than 4.0) [Rhizomucor pusillus]
Temperature optimum: 60 °C [Rhizomucor pusillus]
Thermal stability: 45-50 °C (approximately 92% and 70% activities remain following incubations at 45 and 50°C, respectively. The enzyme completely loses its activity above 60°C) [Rhizomucor pusillus]
Cloning: expressed in Escherichia coli BL21(DE3) cells [Rhizomucor pusillus]
Purification: ammonium sulfate fractionation, DEAE Toyopearl chromatography, phenyl Toyopearl chromatography, Mono Q chromatography, Superdex 200 gel filtration, and Reactive Red column chromatography [Rhizomucor pusillus]
Names used: XDH [Rhizomucor pusillus]; XYL2 [Rhizomucor pusillus]